Glycan: (Gal)2 (GlcNAc)3 (Man)2
KEGG glycan G02934

[Properties]
Mass: 1276.2
Composition: (Gal)2 (GlcNAc)3 (Man)2

[Cross-references]
CCSD
GlyTouCan: G29965VW
JCGGDB: JCGG-STR009842
